Kinetic measurements of one enzymatic reaction
Homo sapiens: angiotensin-converting enzyme 2 (EC 3.4.17.23), S (P59594), S (P0DTC2), ACE2 (Q9BYF1). Source: Characterization of the receptor-binding domain (RBD) of 2019 novel coronavirus: implication for development of RBD protein as a viral attachment inhibitor and vaccine (PMID 32203189).
  - forward direction; inhibited by Spike glycoprotein RBD
Homo sapiens: angiotensin-converting enzyme 2 (EC 3.4.17.23), ACE2 (Q9BYF1), S (P0DTC2). Source: Characterization of the receptor-binding domain (RBD) of 2019 novel coronavirus: implication for development of RBD protein as a viral attachment inhibitor and vaccine (PMID 32203189).
  - forward direction; inhibited by Spike glycoprotein RBD

Reaction: hACE2 + SARS-CoV-2 pseudovirus <-> hACE2 + SARS-CoV-2 pseudovirus (SABIO-RK)